Drug: Cefpiramide sodium (JP19/USAN)
KEGG drug D01904
Also called: CPM; Suncefal (TN)

## Properties
- Formula: C25H23N8O7S2. Na
- Exact mass: 634.1029
- Mol weight: 634.62

## Efficacy
- Antibacterial, Cell wall biosynthesis inhibitor

## Targets
- penicillin binding protein

## Pathways of the targets
- Peptidoglycan biosynthesis (ko00550)

## Class
- Antibacterial
- DG01710  beta-Lactam antibiotic
- DG01714  Cephalosporin skeleton group
- DG01488  Cephem
- DG01776  Third-generation cephalosporin

## Classification
- Anatomical Therapeutic Chemical (ATC) classification > J ANTIINFECTIVES FOR SYSTEMIC USE > J01 ANTIBACTERIALS FOR SYSTEMIC USE > J01D OTHER BETA-LACTAM ANTIBACTERIALS > J01DD Third-generation cephalosporins > J01DD11 Cefpiramide
- Drug groups > Antibacterial > DG01710  beta-Lactam antibiotic > DG01714  Cephalosporin skeleton group > DG01488  Cephem > DG00580  Cefpiramide
- Drug groups > Antibacterial > DG01776  Third-generation cephalosporin > DG00580  Cefpiramide
- Antimicrobials > Antibacterials > Cell wall biosynthesis inhibitor, beta-lactam > Third-generation cephalosporin
- Drugs listed in the Japanese Pharmacopoeia > Chemicals

## Comment
- Same as: C13376
- ATC code: J01DD11
- Chemical structure group: DG00580

## Cross-references
- CAS: 74849-93-7
- PubChem: 7848966
- ChEBI: 31377
- LigandBox: D01904
- J-GLOBAL: J23.602K
